RHEA:38815: 1-hexadecanoyl-2-(4Z,7Z,10Z,13Z,16Z,19Z-docosahexaenoyl)-sn-glycero-3-phosphocholine + N-(acetyl)-sphing-4-enine = 2-(4Z,7Z,10Z,13Z,16Z,19Z-docosahexaenoyl)-sn-glycero-3-phosphocholine + 1-hexadecanoyl-N-(acetyl)-sphing-4-enine

Left side:
- 1-hexadecanoyl-2-(4Z,7Z,10Z,13Z,16Z,19Z-docosahexaenoyl)-sn-glycero-3-phosphocholine: CHEBI:74963; formula C46H80NO8P, charge 0; SMILES CC/C=C\C/C=C\C/C=C\C/C=C\C/C=C\C/C=C\CCC(=O)O[C@H](COC(=O)CCCCCCCCCCCCCCC)COP(=O)([O-])OCC[N+](C)(C)C
- N-(acetyl)-sphing-4-enine [N-acetylsphingosine]: CHEBI:46979; formula C20H39NO3, charge 0; SMILES CCCCCCCCCCCCC/C=C/[C@@H](O)[C@H](CO)NC(C)=O
Right side:
- 2-(4Z,7Z,10Z,13Z,16Z,19Z-docosahexaenoyl)-sn-glycero-3-phosphocholine [2-(4Z,7Z,10Z,13Z,16Z,19Z)-docosahexaenoyl-sn-glycero-3-phosphocholine]: CHEBI:76085; formula C30H50NO7P, charge 0; SMILES CC/C=C\C/C=C\C/C=C\C/C=C\C/C=C\C/C=C\CCC(=O)O[C@H](CO)COP(=O)([O-])OCC[N+](C)(C)C
- 1-hexadecanoyl-N-(acetyl)-sphing-4-enine [1-O-palmitoyl-N-acetylsphingosine]: CHEBI:76077; formula C36H69NO4, charge 0; SMILES CCCCCCCCCCCCC/C=C/[C@@H](O)[C@H](COC(=O)CCCCCCCCCCCCCCC)NC(C)=O
Reaction SMILES (left to right): CC/C=C\C/C=C\C/C=C\C/C=C\C/C=C\C/C=C\CCC(=O)O[C@H](COC(=O)CCCCCCCCCCCCCCC)COP(=O)([O-])OCC[N+](C)(C)C.CCCCCCCCCCCCC/C=C/[C@@H](O)[C@H](CO)NC(C)=O>>CC/C=C\C/C=C\C/C=C\C/C=C\C/C=C\C/C=C\CCC(=O)O[C@H](CO)COP(=O)([O-])OCC[N+](C)(C)C.CCCCCCCCCCCCC/C=C/[C@@H](O)[C@H](COC(=O)CCCCCCCCCCCCCCC)NC(C)=O
Status: approved, chemically balanced.
Specific form of: N-(acetyl)-sphing-4-enine + a 1,2-diacyl-sn-glycero-3-phosphocholine = 1-O-acyl-N-(acetyl)-sphing-4-enine + a 2-acyl-sn-glycero-3-phosphocholine (RHEA:44512)

Enzymes curated in Swiss-Prot (5 proteins, 5 organisms):
- Homo sapiens (Human): PLA2G15, Lysosomal phospholipase A and acyltransferase (Q8NCC3; physiological direction left-to-right; experimental; PMID:29724779)
- Mus musculus (Mouse): Pla2g15, Lysosomal phospholipase A and acyltransferase (Q8VEB4; physiological direction left-to-right; experimental; PMID:16837646)
- Bos taurus (Bovine): PLA2G15, Lysosomal phospholipase A and acyltransferase (Q8WMP9; physiological direction left-to-right; by similarity)
- Canis lupus familiaris (Dog) (Canis familiaris): PLA2G15, Lysosomal phospholipase A and acyltransferase (Q6XPZ3; physiological direction left-to-right; by similarity)
- Rattus norvegicus (Rat): Pla2g15, Lysosomal phospholipase A and acyltransferase (Q675A5; physiological direction left-to-right; by similarity)

Literature: PMID:16837646, PMID:29724779
